Possible Homo sapiens genes, matched automatically to the figure's text: MTOR, EIF4E, TSC1, RHEB, TSC2, TLR4, BCR, SYK, RBL2, CA1, PTEN, BAD, MDM2
Possible Mus musculus genes, matched automatically to the figure's text: Mtor, Eif4e, Tsc1, Rheb, Tsc2, ras, Tlr4, Bcr, Syk, Rbl2, cla, Pten, Bad, Mdm2

Caption: Motif-mediated interactions annotated in the ELM resource mapped onto the KEGG () human Phosphatidylinositol-3′-kinase-(PI3K)–Akt signaling pathway (hsa04151). The direction of arrows denotes pathway direction. A colored border around a protein name indicates a motif within this protein is responsible for mediating the interaction to another protein in this pathway, also highlighted by a colored edge—docking motifs (blue), degrons (green), ligand binding motifs (orange) and modification sites (red). Colored dotted lines represent motif-mediated interactions mapped by homology. Phosphorylation/dephosphorylation events are indicated as ‘+p’/‘−p’ next to a node, respectively.
Paper: The eukaryotic linear motif resource ELM: 10 years and counting. Holger Dinkel, et al. Nucleic Acids Res. 2014 Jan 1;42(Database issue):D259-D266. PMC3964949, F3
Pathway figure: Motif-mediated interactions annotated in the ELM resource mapped onto the KEGG () human Phosphatidylinositol-3′-kinase-(PI3K)–Akt signaling pathway (hsa04151)
